References for The Small Conductance Mechanosensitive Ion Channel (MscS) Family (TC 1.A.23)
============================================================

Bass, R.B., P. Strop, M. Barclay, and D.C. Rees. (2002). Crystal structure of Escherichia coli MscS, a voltage-modulated and mechanosensitive channel. Science 298: 1582-1587.
Biggin, P.C. and M.S. Sansom. (2003). Mechanosensitive channels: stress relief. Curr. Biol. 13: R183-185.
Booth, I.R. and P. Louis (1999). Managing hypoosmotic stress: aquaporins and mechanosensitive channels in Escherichia coli. Curr. Opin. Microbiol. 2: 166-169.
Haswell, E.S. and E.M. Meyerowitz. (2006). MscS-like proteins control plastid size and shape in Arabidopsis thaliana. Curr. Biol. 16: 1-11.
Haswell, E.S., R. Peyronnet, H. Barbier-Brygoo, E.M. Meyerowitz, and J.M. Frachisse. (2008). Two MscS homologs provide mechanosensitive channel activities in the Arabidopsis root. Curr. Biol. 18: 730-734.
Kloda, A. and B. Martinac. (2001a). Molecular identification of a mechanosensitive channel in archaea. Biophys. J. 80: 229–240.
Kloda, A. and B. Martinac. (2001b). Structural and functional differences between two homologous mechanosensitive channels of Methanococcus jannaschii. EMBO J. 20: 1888–1896.
Koprowski, P. and A. Kubalski. (2003). C termini of the Escherichia coli mechanosensitive ion channel (MscS) move apart upon the channel opening. J. Biol. Chem. 278: 11237-11245.
Le Dain, A.C., N. Saint, A. Kloda, A. Ghazi and B. Martinac (1998). Mechanosensitive ion channels of the archeon Haloferax volcanii. J. Biol. Chem. 273: 12116-12119.
Levina, N., S. Tötemeyer, N.R. Stokes, P. Louis, M.A. Jones and I.R. Booth (1999). Protection of E. coli cells against extreme turgor by activation of MscS and MscL mechanosensitive channels: identification of genes required for MscS activity. EMBO J. 18: 1730-1737.
Martinac, B., J. Adler and C. Kung (1990). Mechanosensitive channels of E. coli activated by amphipaths. Nature 348: 261-263.
Martinac, B., M. Buechner, A.H. Delcour, J. Adler and C. Kung (1987). Pressure-sensitive ion channel in Escherichia coli. Proc. Natl. Acad. Sci. USA 84: 2297-2301.
Miller, S., M.D. Edwards, C. Ozdemir, and I.R. Booth. (2003b). The closed structure of the MscS mechanosensitive channel. Cross-linking of single cysteine mutants. J. Biol. Chem. 278: 32246-32250.
Miller, S., W. Bartlett, S. Chandrasekaran, S. Simpson, M. Edwards, and I.R. Booth. (2003a). Domain organization of the MscS mechanosensitive channel of Escherichia coli. EMBO J. 22: 36-46.
Nakayama, Y., K. Fujiu, M. Sokabe, and K. Yoshimura. (2007). Molecular and electrophysiological characterization of a mechanosensitive channel expressed in the chloroplasts of Chlamydomonas. Proc. Natl. Acad. Sci. USA 104: 5883-5888.
Ochoa de Alda, J. and J. Houmard (2000). Genomic survey of cAMP and cGMP signalling components in the cyanobacterium Synechocystis PCC 6803. Microbiology 146: 3183-3194.
Perozo, E. and D.C. Rees. (2003). Structure and mechanism in prokaryotic mechanosensitive channels. Curr. Opin. Struct. Biol. 13: 432-442.
Pivetti, C.D., M.-R. Yen, S. Miller, W. Busch, Y.-H. Tseng, I.R. Booth, and M.H. Saier, Jr. (2003). Two families of mechanosensitive channel proteins. Microbiol. Mol. Biol. Rev. 67: 66-85.
Sukharev, S.I., P. Blount, B. Martinac, H.R. Guy and C. King (1996). MscL: a mechanosensitive channel in Escherichia coli. In: Organellar Ion Channels and Transporters (D. E. Clapham and B. E. Ehrlich, eds.). Rockefeller University Press, New York, pp. 133-141.
Touzé, T., G. Gouesbet, C. Boiangiu, M. Jebbar, S. Bonnassie, and C. Blanco. (2001). Glycine betaine loses its osmoprotective activity in a bspAstrain of Erwinia chrysanthemi. Mol. Microbiol. 42: 87-99.
Wahome, P.G., A.E. Cowan, B. Setlow, and P. Setlow. (2009). Levels and localization of mechanosensitive channel proteins in Bacillus subtilis. Arch. Microbiol. 191: 403-414.
Wang, W., S. Black, M.D. Edwards, S. Miller, E.L. Morrision, W. Bartlett, C. Dong, J.H. Naismith, and I.R. Booth. (2008). The structure of an open form of an E. coli mechanosensitive channel at 3.45 A Resoluton. Science 321: 1179-1214.